# Entericidin A (ecnA, b4410, UniProt P0ADB4)

Organism: Escherichia coli K-12 MG1655
General function: response to toxic substance
Specific function: Acts as antidote to the effect of entericidin B.

## Gene Ontology
Function: plasma membrane; response to toxic substance